# Transferred to 2.3.3.6
EC 4.1.3.33
Class: Lyases > Carbon-carbon lyases > Oxo-acid-lyases

[Comment]
  Transferred entry: 2-ethylmalate synthase. Now EC 2.3.3.6, 2-ethylmalate synthase

[History]
  EC 4.1.3.33 created 1983, deleted 2002
